MNXR196062: R07909

Reaction: Cyanidin 5-O-glucoside = Cyanin
Not balanced or not checked.
Compounds:
- Cyanidin 5-O-glucoside (MNXM1370294; seedM:cpd15014), C21H20O11, charge 0, SMILES O=C1C=C2OC(C3=CC=C(O)C(O)=C3)=C(O)C=C2C(O[C@@H]2O[C@H](CO)[C@@H](O)[C@H](O)[C@H]2O)=C1
- Cyanin (MNXM1371152; seedM:cpd05546), C27H30O16, charge 0, SMILES O=C1C=C2OC(C3=CC=C(O)C(O)=C3)=C(O[C@@H]3O[C@H](CO)[C@@H](O)[C@H](O)[C@H]3O)C=C2C(O[C@@H]2O[C@H](CO)[C@@H](O)[C@H](O)[C@H]2O)=C1
EC numbers: 2.4.1.-

The same reaction in each source database:
- ModelSEED rxn07699 (R07909): Cyanidin 5-O-glucoside = Cyanin
